Regulog: LexA - Clostridia-3
Species: Clostridia-3
Database: RegPrecise 3
Biological process: SOS response
Effector: DNA damage
Regulator family: LexA
Regulator type: Transcription factor
Regulation mode: repressor
Genomes: Dorea formicigenerans ATCC 27755 (6 genes); Dorea longicatena DSM 13814 (5 genes); Clostridium scindens ATCC 35704 (6 genes); Ruminococcus gnavus ATCC 29149 (8 genes); Clostridium bolteae ATCC BAA-613 (12 genes); Ruminococcus lactaris ATCC 29176 (8 genes); Bryantella formatexigens DSM 14469 (7 genes); Bacteroides pectinophilus ATCC 43243 (4 genes); Clostridium nexile DSM 1787 (6 genes); Eubacterium rectale ATCC 33656 (8 genes); Eubacterium eligens ATCC 27750 (5 genes); Roseburia intestinalis L1-82 (8 genes); Blautia hansenii DSM 20583 (4 genes); Clostridiales bacterium 1_7_47_FAA (11 genes)
Most common sites: TCGAACATATTTTCTA, AAGAACAAATGTTCTT, ACGAACATAAGTTCGT, ACGAACATAAGTTCGC, TCGAACTTTTGTTCGT, TCGAACAGTTGTTTGG

Regulated gene orthologs, most conserved first:
- lexA (SOS-response repressor and protease LexA (EC 3.4.21.88)): 13 of 14 genomes (DORFOR_01560, DORLON_00532, CLOSCI_00491, RUMGNA_01924, CLOBOL_03828, RUMLAC_00443, BACPEC_00341, CLONEX_01664, EUBREC_1701, EUBELI_01008, ROSINTL182_00056, BLAHAN_02545, Cbac1_010100027004)
- recA (Recombination protein A): 13 of 14 genomes (DORFOR_01417, DORLON_02453, CLOSCI_01391, RUMGNA_01745, CLOBOL_02320, RUMLAC_01907, BRYFOR_02052, CLONEX_03018, EUBREC_2228, EUBELI_01121, ROSINTL182_02195, BLAHAN_03024, Cbac1_010100010370)
- recX (regulatory protein RecX): 13 of 14 genomes (DORFOR_01418, DORLON_02452, CLOSCI_01392, RUMGNA_01746, CLOBOL_02319, RUMLAC_01908, BRYFOR_02053, CLONEX_03017, EUBREC_2227, EUBELI_01120, ROSINTL182_02193, BLAHAN_03023, Cbac1_010100010365)
- COG4277 (Predicted DNA-binding protein with the Helix-hairpin-helix motif): 13 of 14 genomes (DORFOR_00795, DORLON_02750, CLOSCI_01206, RUMGNA_00361, CLOBOL_04661, RUMLAC_02126, BRYFOR_02389, CLONEX_00280, EUBREC_2296, EUBELI_20063, ROSINTL182_04655, BLAHAN_02424, Cbac1_010100001245)
- BACPEC_02112 (Uracil-DNA glycosylase, family 1): 12 of 14 genomes (DORFOR_00794, DORLON_02749, CLOSCI_01207, RUMGNA_00360, CLOBOL_04660, RUMLAC_02127, BRYFOR_02390, CLONEX_00279, EUBREC_2295, EUBELI_20062, ROSINTL182_04656, Cbac1_010100001240)
- PF01476 (Peptidoglycan-binding lysin domain): 8 of 14 genomes (CLOSCI_00492, RUMGNA_01921, CLOBOL_03827, RUMLAC_00444, BRYFOR_04038, BACPEC_00340, CLONEX_01663, EUBREC_1702)
- umuC (DNA polymerase V involved in DNA-repair): 8 of 14 genomes (RUMGNA_00081, CLOBOL_00438, RUMLAC_00163, BRYFOR_02062, BACPEC_02977, EUBREC_1131, ROSINTL182_03144, Cbac1_010100003194)
- BACPEC_01776 (hypothetical protein): 8 of 14 genomes (RUMGNA_00080, CLOBOL_00437, RUMLAC_00162, BRYFOR_02063, BACPEC_02978, EUBREC_1132, ROSINTL182_03145, Cbac1_010100003189)
- DORFOR_01559 (hypothetical protein): 2 of 14 genomes (DORFOR_01559, ROSINTL182_04118)
- GNAT (GCN5-related N-acetyltransferase): 2 of 14 genomes (CLOBOL_06773, Cbac1_010100017959)
- COG4422 (Bacteriophage protein gp37): 2 of 14 genomes (CLOBOL_06771, Cbac1_010100017964)
- PS51257 (hypothetical protein): 2 of 14 genomes (CLOBOL_04045, Cbac1_010100026399)
- unuC2 (DNA polymerase V involved in DNA-repair): 2 of 14 genomes (CLOBOL_04044, Cbac1_010100026404)
